Curated chemical-gene interactions, Comparative Toxicogenomics Database
Organism: Rattus norvegicus

The compound analog results in increased expression of protein:
- Cyp1a1 (PMID 10103034)

The compound results in increased expression of protein:
- Cyp1a1 (PMID 10103034)

Compound: 2-mercaptobenzimidazole (MeSH C030698)
